Curated chemical-gene interactions, Comparative Toxicogenomics Database
Organism: Rattus norvegicus

The compound results in increased expression of protein:
- Bax (PMID 16462815)
- Bdnf (PMID 17442489)

The compound results in increased expression of mRNA:
- Ndufv2 (PMID 19441803)
- Sod1 (PMID 12111809)

The compound results in decreased expression of mRNA:
- Ngfr (PMID 12111809)

Interactions in context:
- the compound inhibits the reaction [APP protein modified form affects the activity of CAT protein] (PMID 15948179)
- the compound inhibits the reaction [APP protein modified form results in increased abundance of Reactive Oxygen Species] (PMID 15948179)
- the compound promotes the reaction [Dopamine binds to DRD2 protein] (PMID 15716360)
- the compound inhibits the reaction [1-Methyl-4-phenylpyridinium results in increased expression of SOD1 mRNA] (PMID 12752374)

Effects on cell and tissue processes:
- the compound inhibits the reaction [APP protein modified form results in increased apoptotic process], in PC12 Cells (PMID 15948179)
- the compound affects chemical synaptic transmission, in Prefrontal Cortex, Pyramidal Cells (PMID 12619040)
- the compound inhibits the reaction [APP protein modified form results in decreased regulation of mitochondrial membrane potential], in PC12 Cells (PMID 15948179)
- the compound inhibits the reaction [APP protein modified form results in increased response to oxidative stress], in PC12 Cells (PMID 15948179)

Compound: Quetiapine Fumarate (MeSH D000069348)
